MNXR153156: CDP-Diacylglycerol pyrophostatase (n-C18:1)

Reaction: CMP + H(+) + 1,2-dioctadec-11-enoyl-sn-glycerol 3-phosphate = CDP-1,2-dioctadec-11-enoylglycerol + H2O
Mass and charge balanced.
Compounds:
- CMP (MNXM1103302; chebi:60377), C9H12N3O8P, charge -2, SMILES NC1=NC(=O)N([C@@H]2O[C@H](COP(=O)([O-])[O-])[C@@H](O)[C@H]2O)C=C1
- H(+) (MNXM1; mnx:PROTON), H, charge 1, SMILES [H+]
- 1,2-dioctadec-11-enoyl-sn-glycerol 3-phosphate (MNXM90511; biggM:pa181), C39H72O8P, charge -1, SMILES CCCCCCC=CCCCCCCCCCC(=O)OCC(COP(=O)([O-])O)OC(=O)CCCCCCCCCC=CCCCCCC
- CDP-1,2-dioctadec-11-enoylglycerol (MNXM736319; biggM:cdpdodec11eg), C48H83N3O15P2, charge -2, SMILES CCCCCCC=CCCCCCCCCCC(=O)OCC(COP(=O)([O-])OP(=O)([O-])OCC1OC(N2C=CC(N)=NC2=O)C(O)C1O)OC(=O)CCCCCCCCCC=CCCCCCC
- H2O (WATER; mnx:WATER), H2O, charge 0, SMILES [H]O[H]
EC numbers: 3.6.1.26 (CDP-diacylglycerol diphosphatase)

The same reaction in each source database:
- BiGG CDAPPA181 (CDP-Diacylglycerol pyrophostatase (n-C18:1)): CMP C9H12N3O8P + 2 H+ + 1,2-dioctadec-11-enoyl-sn-glycerol 3-phosphate = CDP-1,2-dioctadec-11-enoylglycerol + H2O H2O
- VMH CDAPPA181: Water + CDP-1,2-dioctadec-11-enoylglycerol => 2 h + CMP + 1,2-dioctadec-11-enoyl-sn-glycerol 3-phosphate
